Complex: PDE4D5-RACK1 complex
Species: Homo sapiens
Database: CORUM
Description: The RACK1 signaling scaffold protein selectively interacts with the cAMP-specific phosphodiesterase PDE4D5 isoform, but not with other PDE4 isoforms (PMID: 10329691). PDE4D5 (= hPDE4D2; Uniprot Q08499-5) is a splice variant/isoform of PDE4D.
Functions: 3',5'-cyclic-AMP phosphodiesterase activity; cAMP-mediated signaling; scaffold protein binding
Drugs: PDE inhibitors enhance cAMP and cGMP signaling by preventing the degradation of these nucleotides. They were demonstrated to inhibit inflammatory cytokine, mediator release from inflammatory cells, and neutrophil chemotaxis or migratory activity. They also promotes apoptosis of these cells. Roflumilast has been shown to improve ciliary function in the bronchial epithelium. Formoterol significantly increased the inhibitory effect of roflumilast on the LPS induced release of the cytokines from human lung tissue (PMID: 28523172). Crisaborole leads to increased cAMP-dependent activation of PKA and inhibits downstream NFAT and NF-kappaB signaling pathways, thereby attenuating skin inflammation (PMID: 33763335). PDE4 isoforms can undergo conformational changes, which alter their sensitivity to inhibition by rolipram and other PDE4-selective inhibitors (PMID: 10329691).
Cell line: human HeLa S3 cells, SK-N-SH cell line
Purification: coimmunoprecipitation; far western blotting
Reference: PMID 10329691

Subunits (2):
- PDE4D (phosphodiesterase 4D): 3',5'-cyclic-AMP phosphodiesterase 4D
- RACK1 (receptor for activated C kinase 1): Small ribosomal subunit protein RACK1
